Drug: Butalamine (INN)
KEGG drug D07177

[Properties]
Formula: C18H28N4O
Exact mass: 316.2263
Mol weight: 316.44

[Efficacy]
Vasodilator

[Classification]
Anatomical Therapeutic Chemical (ATC) classification > C CARDIOVASCULAR SYSTEM > C04 PERIPHERAL VASODILATORS > C04A PERIPHERAL VASODILATORS > C04AX Other peripheral vasodilators > C04AX23 Butalamine

[Comment]
ATC code: C04AX23

[Cross-references]
CAS: 22131-35-7
PubChem: 51091515
LigandBox: D07177
NIKKAJI: J10.898G
